Abscisic Acid Degradation (MetaCyc pathway class)

ModelSEED biochemistry holds 11 reactions in this class.

Broader classes: Plant Hormone Degradation; Hormone Degradation; Terpenoid Degradation; Secondary Metabolite Degradation; Degradation/Utilization/Assimilation

Pathways whose reactions all fall in this class (4):
- abscisic acid degradation by glucosylation (4 reactions)
- abscisic acid degradation to 7'-hydroxyabscisate (1 reactions)
- abscisic acid degradation to neophaseic acid (2 reactions)
- abscisic acid degradation to phaseic acid (4 reactions)